Organism: Homo sapiens
Source: UbiBrowser, known E3 ligase substrates

Substrates (17):
- LILRB1 (leukocyte immunoglobulin like receptor B1): PMID 19457934
- PLXNC1 (plexin C1): PMID 19457934
- HLA-DQB1 (major histocompatibility complex, class II, DQ beta 1): PMID 19457934
- IGHD (immunoglobulin heavy constant delta): PMID 19457934
- FCGR2B (Fc gamma receptor IIb): PMID 19457934
- CEMIP2 (cell migration inducing hyaluronidase 2): PMID 19457934
- FCRLB (Fc receptor like B): PMID 22199232
- SLAMF1 (signaling lymphocytic activation molecule family member 1): PMID 19457934
- VAMP8 (vesicle associated membrane protein 8): PMID 19457934
- PTPRF (protein tyrosine phosphatase receptor type F): PMID 19457934
- HLA-DQA1 (major histocompatibility complex, class II, DQ alpha 1): PMID 19457934
- PTPRJ (protein tyrosine phosphatase receptor type J): PMID 19457934
- ICAM1 (intercellular adhesion molecule 1): PMID 17174307
- FCRL2 (Fc receptor like 2): PMID 19457934
- PTPRA (protein tyrosine phosphatase receptor type A): PMID 19457934
- PVR (PVR cell adhesion molecule): PMID 19457934
- CD4 (CD4 molecule)

E3 family: RING
E3 ubiquitin ligase: MARCHF9 (membrane associated ring-CH-type finger 9)
